MNXR178347: UDP-N-acetyl-D-glucosamine:N-acetylmuramoyl-pentapeptide-diphosphoundecaprenol 4-beta-N-acetylglucosaminlytransferase

Reaction: UDP (MNXM1102128) + a lipid II (MNXM163519) = UDP-N-acetyl-alpha-D-glucosamine (MNXM1104529) + NAcMur-Peptide-Undecaprenols (MNXM148811)
Not balanced or not checked.
Compounds:
- UDP (MNXM1102128; chebi:58223), C9H11N2O12P2, charge -3, SMILES O=C1C=CN([C@@H]2O[C@H](COP(=O)([O-])OP(=O)([O-])[O-])[C@@H](O)[C@H]2O)C(=O)N1
- a lipid II (MNXM163519; metacycM:NAcMur-Peptide-NAcGlc-Undecaprenols), C94H152N8O26P2*, charge -3, SMILES [*]C([NH3+])CCC[C@H](NC(=O)CC[C@@H](NC(=O)[C@H](C)NC(=O)[C@@H](C)O[C@@H]1[C@@H](NC(C)=O)[C@@H](OP(=O)([O-])OP(=O)([O-])OC/C=C(/C)CC/C=C(/C)CC/C=C(/C)CC/C=C(/C)CC/C=C(/C)CC/C=C(/C)CC/C=C(/C)CC/C=C(/C)CC/C=C(\C)CC/C=C(\C)CCC=C(C)C)O[C@H](CO)[C@H]1O[C@@H]1O[C@H](CO)[C@@H](O)[C@H](O)[C@H]1NC(C)=O)C(=O)[O-])C(=O)N[C@H](C)C(=O)N[C@H](C)C(=O)[O-]
- UDP-N-acetyl-alpha-D-glucosamine (MNXM1104529; chebi:57705), C17H25N3O17P2, charge -2, SMILES CC(=O)N[C@H]1[C@@H](OP(=O)([O-])OP(=O)([O-])OC[C@H]2O[C@@H](N3C=CC(=O)NC3=O)[C@H](O)[C@@H]2O)O[C@H](CO)[C@@H](O)[C@@H]1O
- NAcMur-Peptide-Undecaprenols (MNXM148811; seedM:cpd29421), C86H139N7O21P2*, charge -3, SMILES [*]C([NH3+])CCC[C@H](NC(=O)CC[C@@H](NC(=O)[C@H](C)NC(=O)[C@@H](C)O[C@H]1[C@H](O)[C@@H](CO)O[C@H](OP(=O)([O-])OP(=O)([O-])OC/C=C(/C)CC/C=C(/C)CC/C=C(/C)CC/C=C(/C)CC/C=C(/C)CC/C=C(/C)CC/C=C(/C)CC/C=C(/C)CC/C=C(\C)CC/C=C(\C)CCC=C(C)C)[C@@H]1NC(C)=O)C(=O)[O-])C(=O)N[C@H](C)C(=O)N[C@H](C)C(=O)[O-]
EC numbers: 2.4.1.227 (undecaprenyldiphospho-muramoylpentapeptide beta-N-acetylglucosaminyltransferase)

The same reaction in each source database:
- ModelSEED rxn28488 (UDP-N-acetyl-D-glucosamine:N-acetylmuramoyl-pentapeptide-diphosphoundecaprenol 4-beta-N-acetylglucosaminlytransferase; RXN-9672.c): UDP-N-acetylglucosamine + NAcMur-Peptide-Undecaprenols = UDP + NAcMur-Peptide-NAcGlc-Undecaprenols
